LexA2 regulon
Pseudomonas fluorescens Pf-5, RegPrecise 3

Biological process: SOS response
Effector: DNA damage
Regulator family: LexA
Regulator locus tag: PFL_3700
Regulog: LexA2 - Pseudomonadaceae
Regulator type: Transcription factor
Regulation mode: repressor
Size: 4 genes in 1 operons
Method: comparative genomics reconstruction; positions are relative to the first gene's start codon

Regulated operons:
- lexA2-imuA-imuB-dnaE2. Site: GAGTACAAATGTACTC at -17 (score 6.8). Genes: lexA2 (PFL_3700): SOS-response repressor and protease LexA (EC 3.4.21.88); imuA (PFL_3699): RecA/RadA recombinase; imuB (PFL_3698): DNA polymerase-like protein PA0670; dnaE2 (PFL_3697): DNA polymerase III alpha subunit (EC 2.7.7.7).
